Relations of Homo sapiens PLBD1-AS1 in Comparative Toxicogenomics Database, through Pathway Commons

PLBD1-AS1 is affected by S-(1,2-dichlorovinyl)-L-cysteine [PMID 35811015]; aflatoxin B1 [PMID 30157460].